PRANCR (Homo sapiens): relations recorded in Comparative Toxicogenomics Database

PRANCR is affected by 17beta-estradiol [PMID 31614463]; propofol [PMID 35238236].